Organism: Homo sapiens
Category: Drug Action

Compounds and other labels in the diagram
Busulfan

Pathway: Busulfan Drug Metabolism Action Pathway (PW145106)